Pathway figure: Co-expression network diagram of rhythmic genes and transcription factors in C/N metabolic pathways
Paper: Integrated Transcriptomic and Metabolomic Analyses Reveal Diurnal Regulation of Carbon–Nitrogen Metabolism in Maize. Qingqing Yao, et al. Genes (Basel). 2026 Jun;17(6). PMC13299388, F6
Text mining of the figure suggests these Homo sapiens genes: PGK1, PGM1, PDK1, MED26, PDK2, ACY1, GPN1, TK1, FBP2

Caption: Co-expression network diagram of rhythmic genes and transcription factors in C/N metabolic pathways. Yellow indicates downstream target genes, purple indicates rhythmically expressed transcription factors, and red indicates high-frequency transcription factors
